Candidate Homo sapiens genes, from OCR of the figure and alias matching: CYP19A1, COMT, CYP17A1, CYP11A1

Caption: Ovarian Steroid Hormone Synthesis. In premenopausal women, the ovaries are the principal source of E2. The first, rate-limiting step in is the transfer of cholesterol from the cytosol to the inner membrane of the mitochondrion with the aid of StAR, and the conversion of cholesterol to pregnenolone. After side chain cleavage and utilizing the delta-5 or delta-4 pathway, androstenedione is the key intermediary. A fraction of androstenedione is directly “aromatized” to E1, which is subsequently converted to E2. Alternatively, androstenedione is converted to testosterone, which in turn undergoes conversion to E2 by aromatase. In postmenopause, the circulating steroids androstenedione, testosterone, and E1 become the major precursor substrates of E2 production in peripheral and estrogen target tissues.
Paper: Estrogenic Compounds, Estrogen Receptors and Vascular Cell Signaling in the Aging Blood Vessels. Dia A. Smiley, et al. Curr Med Chem. ;16(15):1863-1887. PMC2852629, F2
Pathway figure: Ovarian Steroid Hormone Synthesis
